Pathway: hydrogen sulfide biosynthesis
Organism: Neisseria meningitidis serogroup A / serotype 4A (strain DSM 15465 / Z2491)

Class: Sulfur metabolism

Sub-pathway: sulfite from sulfate
Member: Adenosine 5'-phosphosulfate reductase, gene cysH (NMA1366), UniProt Q9JUD5, EC 1.8.4.10
  [thioredoxin]-disulfide + sulfite + AMP + 2 H(+) = adenosine 5'-phosphosulfate + [thioredoxin]-dithiol [RHEA:21976]
  Cofactors: [4Fe-4S] cluster
  Location: Cytoplasm
  Function: Catalyzes the formation of sulfite from adenosine 5'-phosphosulfate (APS) using thioredoxin as an electron donor.
  Evidence for the pathway: by sequence model

Sub-pathway: hydrogen sulfide from sulfite (NADPH route)
Step 1 of 1: Sulfite reductase [NADPH] hemoprotein beta-component, gene cysI (NMA1362), UniProt Q9JUD9, EC 1.8.1.2
  hydrogen sulfide + 3 NADP(+) + 3 H2O = sulfite + 3 NADPH + 4 H(+) [RHEA:13801]
  Cofactors: siroheme, [4Fe-4S] cluster
  Function: Component of the sulfite reductase complex that catalyzes the 6-electron reduction of sulfite to sulfide. This is one of several activities required for the biosynthesis of L-cysteine from sulfate.
  Evidence for the pathway: by sequence model
Step 1 of 1: Sulfite reductase [NADPH] flavoprotein alpha-component, gene cysJ (NMA1363), UniProt Q9JUD8, EC 1.8.1.2
  hydrogen sulfide + 3 NADP(+) + 3 H2O = sulfite + 3 NADPH + 4 H(+) [RHEA:13801]
  Cofactors: FAD, FMN
  Evidence for the pathway: by sequence model
